Organism: Homo sapiens
Source: CollecTRI2
Regulator class: other regulator or complex
Content: signed links from curated resources and from text mining of abstracts (ExTRI2); counts in brackets are statements of an increase or a decrease

Targets with no sign in the literature, given a positive sign by the database's default rules (1):
- ATP2B1 (ATPase plasma membrane Ca2+ transporting 1): GOA

Regulator: SLC8A1 (solute carrier family 8 member A1)
